RHEA:18749: protein-disulfide reductase

Enzyme classification: EC 1.8.1.8, protein-disulfide reductase
Equation: [protein]-dithiol + NAD(+) = [protein]-disulfide + NADH + H(+)
Left side:
- [protein]-dithiol: GENERIC:10594; reactive part L-cysteine residue (CHEBI:29950, position C1); reactive part L-cysteine residue (CHEBI:29950, position C2)
- NAD(+) [NAD(1−)]: CHEBI:57540; formula C21H26N7O14P2, charge -1; SMILES NC(=O)c1ccc[n+]([C@@H]2O[C@H](COP(=O)([O-])OP(=O)([O-])OC[C@H]3O[C@@H](n4cnc5c(N)ncnc54)[C@H](O)[C@@H]3O)[C@@H](O)[C@H]2O)c1
Right side:
- [protein]-disulfide: GENERIC:10593; reactive part L-cystine residue (CHEBI:50058)
- NADH [NADH(2−)]: CHEBI:57945; formula C21H27N7O14P2, charge -2; SMILES NC(=O)C1=CN([C@@H]2O[C@H](COP(=O)([O-])OP(=O)([O-])OC[C@H]3O[C@@H](n4cnc5c(N)ncnc54)[C@H](O)[C@@H]3O)[C@@H](O)[C@H]2O)C=CC1
- H(+) [hydron]: CHEBI:15378; formula H, charge 1; SMILES [H+]
Reaction SMILES (left to right): *N[C@@H](CS)C(*)=O.*N[C@@H](CS)C(*)=O.NC(=O)C1=CC=C[N+]([C@@H]2O[C@H](COP(=O)([O-])OP(=O)([O-])OC[C@H]3O[C@@H](N4C=NC5=C4N=CN=C5N)[C@H](O)[C@@H]3O)[C@@H](O)[C@H]2O)=C1>>*N[C@@H](CSSC[C@H](N*)C(*)=O)C(*)=O.NC(=O)C1=CN([C@@H]2O[C@H](COP(=O)([O-])OP(=O)([O-])OC[C@H]3O[C@@H](N4C=NC5=C4N=CN=C5N)[C@H](O)[C@@H]3O)[C@@H](O)[C@H]2O)C=CC1.[H+]
Status: approved, chemically balanced.
Gene Ontology function: GO:0047134 protein-disulfide reductase [NAD(P)H] activity
Cross-references: MetaCyc 1.6.4.4-RXN; KEGG R03913

Enzymes curated in Swiss-Prot (64 proteins, 56 organisms):
- Mus musculus (Mouse): Nxn, Nucleoredoxin (P97346; experimental; PMID:9119370)
- Actinobacillus pleuropneumoniae serotype 5b (strain L20): dsbD, Thiol:disulfide interchange protein DsbD (A3N207; by sequence model)
- Arabidopsis thaliana (Mouse-ear cress): At1g60420, Probable nucleoredoxin 1 (O80763); At4g31240, Probable nucleoredoxin 3 (Q8VZQ0)
- Bos taurus (Bovine): NXN, Nucleoredoxin (A6QLU8)
- Campylobacter jejuni (strain RM1221): dsbD, Thiol:disulfide interchange protein DsbD (Q5HVG7; by sequence model)
- Campylobacter jejuni subsp. jejuni serotype O:2 (strain ATCC 700819 / NCTC 11168): dsbD, Thiol:disulfide interchange protein DsbD (Q9PHR3)
- Citrobacter koseri (strain ATCC BAA-895 / CDC 4225-83 / SGSC4696): dsbD, Thiol:disulfide interchange protein DsbD (A8AMR4; by sequence model)
- Colwellia psychrerythraea (strain 34H / ATCC BAA-681) (Vibrio psychroerythus): dsbD, Thiol:disulfide interchange protein DsbD (Q487R3; by sequence model)
- Cronobacter sakazakii (strain ATCC BAA-894) (Enterobacter sakazakii): dsbD, Thiol:disulfide interchange protein DsbD (A7MMC7; by sequence model)
- Danio rerio (Zebrafish) (Brachydanio rerio): nxn, Nucleoredoxin (Q503L9)
- Escherichia coli (strain K12): trxC, Thioredoxin 2 (P0AGG4); dsbD, Thiol:disulfide interchange protein DsbD (P36655)
- Escherichia coli (strain UTI89 / UPEC): dsbD, Thiol:disulfide interchange protein DsbD (Q1R3C4; by sequence model)
- Escherichia coli O157:H7: trxC, Thioredoxin 2 (P0AGG6); dsbD, Thiol:disulfide interchange protein DsbD (P58162; by sequence model)
- Escherichia coli O6:H1 (strain CFT073 / ATCC 700928 / UPEC): trxC, Thioredoxin 2 (P0AGG5); dsbD, Thiol:disulfide interchange protein DsbD (Q8CVH5; by sequence model)
- Escherichia coli O6:K15:H31 (strain 536 / UPEC): dsbD, Thiol:disulfide interchange protein DsbD (Q0T9Q5; by sequence model)
- Haemophilus ducreyi (strain 35000HP / ATCC 700724): dsbD, Thiol:disulfide interchange protein DsbD (Q7VMZ4; by sequence model)
- Haemophilus influenzae (strain 86-028NP): dsbD, Thiol:disulfide interchange protein DsbD (Q4QM23; by sequence model)
- Haemophilus influenzae (strain ATCC 51907 / DSM 11121 / KW20 / Rd): dsbD, Thiol:disulfide interchange protein DsbD (P44919)
- Haemophilus influenzae (strain PittEE): dsbD, Thiol:disulfide interchange protein DsbD (A5UDI9; by sequence model)
- Haemophilus influenzae (strain PittGG): dsbD, Thiol:disulfide interchange protein DsbD (A5UI29; by sequence model)
- Homo sapiens (Human): NXN, Nucleoredoxin (Q6DKJ4)
- Idiomarina loihiensis (strain ATCC BAA-735 / DSM 15497 / L2-TR): dsbD, Thiol:disulfide interchange protein DsbD (Q5QVU3; by sequence model)
- Klebsiella pneumoniae subsp. pneumoniae (strain ATCC 700721 / MGH 78578): dsbD, Thiol:disulfide interchange protein DsbD (A6TH46; by sequence model)
- Neisseria meningitidis serogroup A / serotype 4A (strain DSM 15465 / Z2491): dsbD, Thiol:disulfide interchange protein DsbD (Q9JTL9)
- Neisseria meningitidis serogroup B (strain ATCC BAA-335 / MC58): dsbD, Thiol:disulfide interchange protein DsbD (Q9JYM0)
- Oryza sativa subsp. japonica (Rice): Os01g0794400, Probable nucleoredoxin 2 (Q0JIL1); Os04g0608600, Probable nucleoredoxin 3 (Q7XPE8); Os03g0405500, Probable nucleoredoxin 1-1 (Q7Y0E8); Os03g0405900, Probable nucleoredoxin 1-2 (Q7Y0F2)
- Pasteurella multocida (strain Pm70): dsbD, Thiol:disulfide interchange protein DsbD (Q9CP40)
- Pectobacterium atrosepticum (strain SCRI 1043 / ATCC BAA-672) (Erwinia carotovora subsp. atroseptica): dsbD, Thiol:disulfide interchange protein DsbD (Q6D9J6; by sequence model)
- Photorhabdus laumondii subsp. laumondii (strain DSM 15139 / CIP 105565 / TT01) (Photorhabdus luminescens subsp. laumondii): dsbD, Thiol:disulfide interchange protein DsbD (Q7MZX2; by sequence model)
- Pseudoalteromonas atlantica (strain T6c / ATCC BAA-1087): dsbD, Thiol:disulfide interchange protein DsbD (Q15ZS2; by sequence model)
- Pseudomonas aeruginosa (strain ATCC 15692 / DSM 22644 / CIP 104116 / JCM 14847 / LMG 12228 / 1C / PRS 101 / PAO1): dsbD1, Thiol:disulfide interchange protein DsbD 1 (Q9HUW5; by sequence model); dsbD2, Thiol:disulfide interchange protein DsbD 2 (Q9I104; by sequence model)
- Pseudomonas fluorescens (strain ATCC BAA-477 / NRRL B-23932 / Pf-5): dsbD, Thiol:disulfide interchange protein DsbD (Q4K909; by sequence model)
- Pseudomonas sp. (strain JR1 / K1): dsbD, Thiol:disulfide interchange protein DsbD (Q9KJZ3)
- Ralstonia nicotianae (strain ATCC BAA-1114 / GMI1000) (Ralstonia solanacearum): dsbD, Thiol:disulfide interchange protein DsbD (Q8XV41)
- Salmonella choleraesuis (strain SC-B67): dsbD, Thiol:disulfide interchange protein DsbD (Q57GQ5; by sequence model)
- Salmonella paratyphi A (strain ATCC 9150 / SARB42): dsbD, Thiol:disulfide interchange protein DsbD (Q5PIQ0; by sequence model)
- Salmonella typhi: dsbD, Thiol:disulfide interchange protein DsbD (Q8Z1A8; by sequence model)
- Salmonella typhimurium (strain LT2 / SGSC1412 / ATCC 700720): dsbD, Thiol:disulfide interchange protein DsbD (Q8ZKC3; by sequence model)
- Shigella boydii serotype 4 (strain Sb227): dsbD, Thiol:disulfide interchange protein DsbD (Q31T72; by sequence model)
- Shigella dysenteriae serotype 1 (strain Sd197): dsbD, Thiol:disulfide interchange protein DsbD (Q328D2; by sequence model)
- Shigella flexneri: trxC, Thioredoxin 2 (P0AGG7)
- Shigella flexneri serotype 5b (strain 8401): dsbD, Thiol:disulfide interchange protein DsbD (Q0SXE3; by sequence model)
- Shigella sonnei (strain Ss046): dsbD, Thiol:disulfide interchange protein DsbD (Q3YUK4; by sequence model)
- Sodalis glossinidius (strain morsitans): dsbD, Thiol:disulfide interchange protein DsbD (Q2NW99; by sequence model)
- Tatumella citrea (Pantoea citrea): dsbD, Thiol:disulfide interchange protein DsbD (Q9XDB2)
- Vibrio cholerae serotype O1 (strain ATCC 39315 / El Tor Inaba N16961): dsbD, Thiol:disulfide interchange protein DsbD (Q9KNN1)
- Vibrio parahaemolyticus serotype O3:K6 (strain RIMD 2210633): dsbD, Thiol:disulfide interchange protein DsbD (Q87KW0; by sequence model)
- Vibrio vulnificus (strain CMCP6): dsbD, Thiol:disulfide interchange protein DsbD (Q8DCZ0; by sequence model)
- Vibrio vulnificus (strain YJ016): dsbD, Thiol:disulfide interchange protein DsbD (Q7MGV6; by sequence model)
- Xenopus laevis (African clawed frog): nxn, Nucleoredoxin (Q6GM16)
- Yersinia enterocolitica serotype O:8 / biotype 1B (strain NCTC 13174 / 8081): dsbD, Thiol:disulfide interchange protein DsbD (A1JIN7; by sequence model)
- Yersinia pestis: dsbD, Thiol:disulfide interchange protein DsbD (Q8ZIY9; by sequence model)
- Yersinia pestis (strain Pestoides F): dsbD, Thiol:disulfide interchange protein DsbD (A4TRR6; by sequence model)
- Yersinia pestis bv. Antiqua (strain Antiqua): dsbD, Thiol:disulfide interchange protein DsbD (Q1C0X4; by sequence model)
- Yersinia pestis bv. Antiqua (strain Nepal516): dsbD, Thiol:disulfide interchange protein DsbD (Q1CEC8; by sequence model)
- Yersinia pseudotuberculosis serotype I (strain IP32953): dsbD, Thiol:disulfide interchange protein DsbD (Q66FE1; by sequence model)

Literature: PMID:9119370, PMID:13712218
